Compound: Decahydro-2-naphthoic acid
KEGG compound C14113
Also called: Decahydro-2-naphthalenecarboxylic acid

## Properties
* Formula: C11H18O2
* Exact mass: 182.1307
* Mol weight: 182.26

## Reactions
* 5,6,7,8-Tetrahydro-2-naphthoic acid <=> Decahydro-2-naphthoic acid (R06899)

## Pathways
* Naphthalene degradation (map00626)
* Microbial metabolism in diverse environments (map01120)

## Cross-references
* CAS: 13032-41-2
* PubChem: 854349
* ChEBI: 34667
* NIKKAJI: J761.591D
